Protein: AXIN2 (axin 2)
Species: Homo sapiens
Database: PhosphoSitePlus regulatory sites
Protein type: Adaptor/scaffold
UniProt: Q9Y2T1

Modified sites with a known effect (1):
- S311 phosphorylation: SDALTDDsMSMTDSS | function: protein degradation; protein stabilization; phosphorylation | process: cell cycle regulation; carcinogenesis, inhibited; cell growth, inhibited; transcription, inhibited; signaling pathway regulation | note: Negatively regulates Wnt/beta-catenin pathway, increase binding between GSK3beta and beta-catenin, induces phosphorylation and degradation of beta-catenin, and inhibits Cdc20-mediated degradation of axin2 | PMID 26438599
